N-isobutyrylglycine
Mus musculus, Comparative Toxicogenomics Database, MeSH C026847

Effects on cell and tissue processes:
- [2-chloroethyl ethyl sulfide affects metabolic process] which results in increased abundance of N-isobutyrylglycine, in Plasma (PMID 34534560)
